One subsystem of OptFlux repository model iMA871, a genome-scale metabolic model of an organism that the file does not name: 167 reactions.

Boundary reactions, extracellular, both ways: (S)-Malate_C4H6O5; D-Sorbitol_C6H14O6; Ribitol_C5H12O5; Xylitol_C5H12O5; Galactitol_C6H14O6; D-Mannitol_C6H14O6; Glycerol_C3H8O3; Erythritol_C4H10O4; D-Arabitol; L-Arabitol; Ethanol_C2H6O; Methanol_CH4O; L-rhamnose_C6H12O5; Shikimate_C7H10O5; Quinate_C7H11O6; 4-Aminobutanoate; D-Gluconate_C6H12O7; Kojic acid_C6H6O4; L-Lactate; D-Lactate; Propionate_C3H6O2; Tartrate_C4H5O6; D-Galactonate_C6H12O7; Formate_CH2O2; Acetate_C2H4O2; Isocitrate_C6H8O7; Fumarate_C4H4O4; Citrate_C6H8O7; cis-Aconitate_C6H6O6; Succinate_C4H6O4; Pyruvate_C3H4O3; Oxaloacetate_C4H4O5; Oxalate_C2H2O4; 2-Oxoglutarate_C5H6O5; L-Threonine_C4H9NO3; L-Serine_C3H7NO3; L-Tyrosine_C9H11NO3; L-Tryptophan_C11H12N2O2; L-Valine_C5H11NO2; L-Citrulline_C6H13N3O3; L-Ornithine_C5H12N2O2; beta-Alanine_C3H7NO2; L-Arginine_C6H14N4O2; L-Asparagine_C4H8N2O3; L-Aspartate_C4H7NO4; L-Cysteine_C3H7NO2S; L-Alanine_C3H7NO2; Glycine_C2H5NO2; L-Glutamine_C5H10N2O3; L-Glutamate_C5H9NO4; L-Proline_C5H9NO2; L-Methionine_C5H11NO2S; L-Phenylalanine_C9H11NO2; L-Leucine_C6H13NO2; L-Lysine_C6H14N2O2; L-Histidine_C6H9N3O2; L-Isoleucine_C6H13NO2; ATP_C10H16N5O13P3; AMP_C10H14N5O7P; Allantoin_C4H6N4O3; Hypoxanthine_C5H4N4O; Uracil_C4H4N2O2; Uridine_C9H12N2O6; Quinolinate_C7H5NO4; Adenine_C5H5N5; Nicotinate_C6H5NO2; Gallic acid; Benzonitrile_C7H5N; Benzoylamine; Phenylpyruvate; Propionaldehyde; 3-cyanopyridine; dethiobiotin_C10H18N2O3; Biotin_C10H16N2O3S; L-Kynurenine_C10H12N2O3; 3-cyanopyridine; Nicotinamide_C6H6N2O; Xanthine_C5H4N4O2; Acetaldehyde_C2H4O; Glycerone (DHA/dihydroxyacetone); H2O_H2O; CO2_CO2; NH3_H3N; Nitrate_NO3.
Boundary reactions, extracellular, enters the system: d-Glucono-1,5-lactone_C6H10O6; Arabinan; Xylans; 1,3-beta-D-Glucan; Mannan; Glycogen_C6H10O5; Starch; Amylose; Cellobiose_C12H22O11; Cellotriose_C18H32O16; Amylopectin_C30H52O26; Cellulose; Sucrose_C12H22O11; alpha,alpha-Trehalose_C12H22O11; Melibiose_C12H22O11; Stachyose_C24H42O21; Raffinose_C18H32O16; Pectate; Lactose_C12H22O11; L-Erythrulose_C4H8O4; D-Erythrose_C4H8O4; Maltose_C12H22O11; D-Ribose_C5H10O5; D-Xylulose_C5H10O5; L-Xylulose_C5H10O5; D-Ribulose_C5H10O5; D-Xylose_C5H10O5; Tetradecenoate_C14H25O2; Tetradecanoate; Dodecanoate; Decanoate_C10H20O2; Octanoate_C8H16O2; Hexanoate_C6H12O2; Butanoate; D-Galacturonate_C6H10O7; D-Glucuronate_C6H9O7; Pentadecanoate_C15H29O2; Heptadecanoate_C17H34O2; Hexadecadienoate_C16H27O2; Hexadecenoate_C16H29O2; Hexadecanoate; Octadecadienoate_C18H31O2; Octadecenoate_C18H33O2; Octadecanoate; Heptadecenoate_C17H31O2; Octadecatrienoate_C18H29O2; Anthranilate_C7H7NO2; Benzoic acid; Coumarate_C9H7O3; L-mandelate; Protocatechuate; Terephthalate_C8H6O4; Dimethylterephthalate; Vanillate_C8H8O4; Indole_C8H7N; D-mandelate; Ferulic acid; 3-hydroxybenzoate; m-hydroxybenzoate; Nonadecenoate_C19H35O2; Nonadecanoate_C19H37O2; Nonadecadienoate_C19H33O2; Eicosanoate; Pentylamine; Nicotinamide_C6H6N2O; Phenylacetate_C8H8O2; Tannic acid; Resocinol; Salicylate_C7H6O3; n-butylamine; Xanthine_C5H4N4O2; Urea_CH4N2O; Oxygen_O2; D-Galactose_C6H12O6; D-Glucose_C6H12O6; Sulfite_H2O3S; Orthophosphate_H3O4P; L-Sorbose_C6H12O6; L-Iditol_C6H14O6; D-Fructose_C6H12O6; D-Mannose_C6H12O6; D-Arabinose_C5H10O5; L-Arabinose_C5H10O5.
Boundary reactions, cytoplasm, leaves the system: Ochratoxin A_C20H18ClNO5.

Subsystem: Exchange reactions